Metonitazene
KEGG compound C22727
Also called: 1-(Diethylamino)ethyl-2-(4-methoxybenzyl)-5-nitrobenzimidazole

[Properties]
Formula: C21H26N4O3
Exact mass: 382.2005
Mol weight: 382.46

[Classification]
Narcotics and psychotropics in Japan [br08308.html] > Narcotics by Cabinet Order Article 1 (163 substances)

[Cross-references]
CAS: 14680-51-4
PubChem: 497620082
ChEBI: 234362
